rhamnogalacturonan hydrolase
KEGG ortholog K18580
Symbol: RHGA
EC: 3.2.1.171

Functional classification
KEGG Orthology (KO) > Not Included in Pathway or Brite > Unclassified: metabolism > Enzymes with EC numbers
Enzymes > 3. Hydrolases > 3.2  Glycosylases > 3.2.1  Glycosidases, i.e. enzymes that hydrolyse O- and S-glycosyl compounds > 3.2.1.171  rhamnogalacturonan hydrolase

Cross-references
CAZy: GH28

References
Kofod LV et al. Cloning and characterization of two structurally and functionally divergent rhamnogalacturonases from Aspergillus aculeatus. J Biol Chem 269:29182-9 (1994) PMID:7961884
